Organism: Pseudomonas aeruginosa PAO1
Source: PAMDB

## Proteins
D-3-phosphoglycerate dehydrogenase (serA, PA0316); Phosphoserine aminotransferase (serC, PA3167)

## Metabolites
Hydrogen ion; Water; NADH; NAD+; phosphate; L-Serine; alpha-Ketoglutarate; 3-phospho-D-glycerate; L-glutamate; 3-phospho-hydroxypyruvate; 3-phospho-L-serine

Pathway: L-serine biosynthesis (SERSYN-PWY)